Store-operated Ca2+ entry pathway (SOCE)
The Role of TRPC1 in Modulating Cancer Progression. Osama M Elzamzamy, et al. Cells. 2020 Feb;9(2):388. PMC7072717, F1

The store-operated Ca2+ entry pathway (SOCE). (A) SOCE is regulated by agonist binding to G-protein coupled receptors (GPCRs) or receptor tyrosine-kinases (RTKs), activating phospholipase Cβ (PLCβ) via Gq/11 and PLCγ via RTK-mediated signaling, resulting in the production of IP3 and DAG from the cleavage of plasma-membrane PIP2. IP3 depletes Ca2+ stores from the ER through the IP3R which is sensed by STIM1. (B) STIM molecules multimerize forming puncta and translocate to the ER–PM junction, co-assembling with the CRAC channel subunits ORAI1, activating the Ca2+ selective Icrac currents. Further, STIM1 forms the STIM1-ORAI1-TRPC1 complex activating cation non-selective Isoc currents.

Text mining of the figure suggests these Homo sapiens genes: TRPC1, TRPC4, ORAI1, STIM1
